UDP-N-acetyl-D-galactosamine biosynthesis II

Organism: Homo sapiens
Source: HumanCyc (Pathway Commons 12) PWY-5514

Steps in order:

Step 1. beta-D-glucose + ATP → beta-D-glucose 6-phosphate + ADP + H+
Inputs: ATP + beta-D-glucose
Outputs: ADP + H+ + beta-D-glucose 6-phosphate
Takes place in: cytosol
Catalyst: HK IV (GCK) | hexokinase (HS15971-MONOMER) | Putative hexokinase HKDC1 (EC 2.7.1.2)
Followed by: step 2

Step 2. beta-D-glucose 6-phosphate ↔ D-fructose 6-phosphate
Inputs: beta-D-glucose 6-phosphate
Outputs: D-fructose 6-phosphate
Reversible.
Takes place in: cytosol
Catalyst: GPI (EC 5.3.1.9)
Followed by: step 3

Step 3. D-glucosamine-6-phosphate + H2O ↔ ammonia + D-fructose 6-phosphate + H+
Inputs: H2O + D-glucosamine-6-phosphate
Outputs: ammonia + H+ + D-fructose 6-phosphate
Reversible.
Takes place in: cytosol
Catalyst: Glucosamine-6-phosphate isomerase 1 (GNPDA1) | Glucosamine-6-phosphate isomerase 2 (GNPDA2) (EC 3.5.99.6)
Followed by: step 4

Step 4. D-glucosamine-6-phosphate + acetyl-CoA → N-acetyl-D-glucosamine-6-phosphate + coenzyme A + H+
Inputs: D-glucosamine-6-phosphate + acetyl-CoA
Outputs: coenzyme A + H+ + N-acetyl-D-glucosamine-6-phosphate
Takes place in: cytosol
Catalyst: Glucosamine 6-phosphate N-acetyltransferase (GNPNAT1) | glucosamine-phosphate N-acetyltransferase 1 (HS11980-MONOMER) (EC 2.3.1.4)
Followed by: step 5

Step 5. N-acetyl-D-glucosamine-6-phosphate → N-acetyl-alpha-D-glucosamine 1-phosphate
Inputs: N-acetyl-D-glucosamine-6-phosphate
Outputs: N-acetyl-alpha-D-glucosamine 1-phosphate
Takes place in: cytosol
Catalyst: PAGM (PGM3); activated by alpha-glucose-1,6-bisphosphate (EC 5.4.2.3)
Phosphoacetylglucosamine mutase catalyzes the interconversion of N-acetylglucosamine-6-phosphate and N-acetylglucosamine-1-phosphate. The recombinant human enzyme was expressed in Escherichia coli as a glutathione S-transferase fusion protein and purified. Kinetic parameters for N-acetylglucosamine-6-phosphate for wild-type and mutant forms of the fusion protein were determined. In this assay, the biosynthesis of the final product UDP-N-acetylglucosamine from N-acetylglucosamine-6-phosphate was determined in the presence of Saccharomyces cerevisiae UDP-N-acetylglucosamine pyrophosphorylase and UTP (PMID 11004509).
Evidence (PubMed): 11004509
Followed by: step 6

Step 6. N-acetyl-alpha-D-glucosamine 1-phosphate + UTP + H+ → UDP-N-acetyl-alpha-D-glucosamine + diphosphate
Inputs: H+ + N-acetyl-alpha-D-glucosamine 1-phosphate + UTP
Outputs: diphosphate + UDP-N-acetyl-alpha-D-glucosamine
Takes place in: cytosol
Catalyst: unknown//unknown (BAB84969) | AGX (UAP1) (EC 2.7.7.23)
UDP-N-acetylglucosamine pyrophosphorylase 1 (sperm associated antigen 2) (PMID 11125071)
Evidence (PubMed): 8025165, 9603950
Followed by: step 7

Step 7. UDP-N-acetyl-alpha-D-glucosamine → UDP-N-acetyl-D-galactosamine
Inputs: UDP-N-acetyl-alpha-D-glucosamine
Outputs: UDP-N-acetyl-D-galactosamine
Takes place in: cytosol
Catalyst: UDP-glucose 4-epimerase (GALE) with cofactor NAD+ (EC 5.1.3.7)
Human UDP-galactose 4-epimerase is a bifunctional enzyme that interconverts UDP-glucose and UDP-galactose as well as UDP-N-acetylglucosamine (UDP-GlcNAc) and UDP-N-acetylgalactosamine (UDP-GalNAc) (PMID 15175331). The recombinant human enzyme has been expressed in the yeast Saccharomyces cerevisiae and Pichia pastoris expression systems. Its epimerization activity on UDP-galactose and UDP-GalNAc substrates was demonstrated in both crude and purified preparations of enzyme (PMID 15175331). The Sus scrofa (pig) enzyme has been purified directly from submaxillary gland and was also shown to catalyze the interconversion of both UDP-glucose and UDP-galactose, and UDP-GlcNAc and UDP-GalNAc (PMID 6885800).
Evidence (PubMed): 15175331

Participating genes (12): BAB84969, GALE, GCK, GNPDA1, GNPDA2, GNPNAT1, GPI, HKDC1, HS11980-MONOMER, HS15971-MONOMER, PGM3, UAP1